GADD45GIP1 (growth arrest and DNA-damage-inducible, gamma interacting protein 1)
Signalling relations curated in SPIKE. Organism: Homo sapiens.

- Downstream: GADD45GIP1 inhibits (-) NR4A1 by physical interaction [Park 2005, PMID 15459248]
- Interacts with: ZACN (Y2H) [PMID 12482659]; EXOSC4 (Y2H) [PMID 15231747]; CSNK2B (IP) [PMID 16713569]; GADD45G [PMID 12716909]; GADD45B [PMID 12716909]; STAT3 (Y2H) [PMID 18200042]; GADD45A [PMID 12716909]